fgf4 (ZFIN:ZDB-GENE-001006-1)
Organism: Danio rerio
Type: Gene Ontology causal activity model

Annotated activities:
- fgf4 acts causally upstream of or within determination of left/right symmetry [PMID 19481538]
- fgf4 acts causally upstream of or within cilium assembly [PMID 19481538]
- fgf4 acts causally upstream of or within Kupffer's vesicle development [PMID 19481538]